SynGO synapse annotation of Rpl27a
Organism: Mus musculus
Type: Gene Ontology causal activity model
Rationale: 18/5/2018 Pim rule: NAS_CPLX_1 rationale: Ribosomes are present in the axonal compartment (Fig.1, RL22 used as marker protein using the RiboTag mouse line; electron and fluorescence microscopy) and protein translation is shown to occur in this compartment (PMID:27321671). RL27A is a generally accepted constituent of the ribosome. No functions of RL27A are known independent from the ribosomal complex. Inference to term "ribosome (GO:0005840)" part_of "presynapse (GO:0098793)" is trivial. C_ref CC: SynGO ID #1681 ("presynaptic ribosome") P_inf CC: SynGO ID #3163 P_inf CC additional: - Bayes et al.(2012), PMID:23071613, TableS1, prep:psd - Distler et al.(2014), PMID:25211037, Table S1, prep:synapse Complex membership: RL27A protein is a fixed member of the 60S ribosomal subunit complex. - Shown in crystal structure (PMID:28138070, see Fig.1, name: uL15) - GO annotations to "structural constituent of ribosome (GO:0003735)" (ISO and IEA). Experimental description: "In-depth protein profiling of the postsynaptic density from mouse hippocampus using data-independent acquisition proteomics."

Annotated activities:
1. activity of Rpl27a [PMID 25211037]
   occurs in: ribosome (part of presynapse) [PMID 25211037]

Gene products: Rpl27a